Pathway figure: Signaling pathway of the KRAS protein
Paper: Clinical Relevance of KRAS in Human Cancers. Sylwia Jančík, et al. J Biomed Biotechnol. 2010;2010:150960. PMC2896632, F1
Candidate Homo sapiens genes, from OCR of the figure and alias matching: EGFR, GRB2, PTEN, MTOR
Candidate Mus musculus genes, from OCR of the figure and alias matching: Egfr, ras, Grb2, Pten, Mtor

Caption: Signaling pathway of the KRAS protein. Following EGF binding to its receptor and activation of tyrosine kinases, the KRAS protein becomes activated by binding to GTP, transducing the activation signal to the nucleus by MAPKs and PI3K/AKT-mediated cascades. Specifically, the active state of the KRAS protein is facilitated by binding to the Grb2 protein, which interacts with the SH3 domains of the SOS protein, a member of the nucleotide exchange factor family. In the GTP state, KRAS is able to activate downstream proteins and to regulate cell transformation.
